Proposed metabolic pathway of acetamiprid degradation by consortium ACE-3
Characterization of Acetamiprid Biodegradation by the Microbial Consortium ACE-3 Enriched From Contaminated Soil. Bin Xu, et al. Front Microbiol. 2020;11:1429. PMC7360688, F4

The proposed metabolic pathway of acetamiprid degradation by consortium ACE-3. The dotted line indicates a putative metabolic pathway.
